Caption: Phases of wound repair and their cellular constituents. The wound restoration process starts with the formation of a platelet plug (haemostasis) to prevent blood loss through the construction of a fibrin matrix. This is followed by removal of debris and prevention of infection (inflammation) by neutrophils and mast cells. Macrophages clear the remaining debris. Fibroblast, epidermal stem cell (ESC) and keratinocyte migration, and neoangiogenesis, aided by various biological signals, contribute to the resurfacing of the epithelium and the formation of granulation tissue and wound closure. The final phase involves remodelling of the connective tissue.
Paper: Regulatory Processes of the Canonical Wnt/β-Catenin Pathway and Photobiomodulation in Diabetic Wound Repair. Sandy Winfield Jere, et al. Int J Mol Sci. 2022 Apr;23(8):4210. PMC9028270, F1
Pathway figure: Regulatory Processes of the Canonical Wnt/Beta-Catenin Pathway and Photobiomodulation in Diabetic Wound Repair
